Participants:
- 7alpha-hydroxy steroid [7α-hydroxy steroid]: CHEBI:36843; formula C19H31OR, charge 0; SMILES *C1CCC2C3C(CCC12C)C1(C)CCCCC1C[C@H]3O
- NADP(+) [NADP(3−)]: CHEBI:58349; formula C21H25N7O17P3, charge -3; SMILES NC(=O)c1ccc[n+]([C@@H]2O[C@H](COP(=O)([O-])OP(=O)([O-])OC[C@H]3O[C@@H](n4cnc5c(N)ncnc54)[C@H](OP(=O)([O-])[O-])[C@@H]3O)[C@@H](O)[C@H]2O)c1
- a 7-oxosteroid [7-oxo steroid]: CHEBI:47789; formula C19H29OR, charge 0; SMILES *C1CCC2C3C(=O)CC4CCCCC4(C)C3CCC12C
- NADPH [NADPH(4−)]: CHEBI:57783; formula C21H26N7O17P3, charge -4; SMILES NC(=O)C1=CN([C@@H]2O[C@H](COP(=O)([O-])OP(=O)([O-])OC[C@H]3O[C@@H](n4cnc5c(N)ncnc54)[C@H](OP(=O)([O-])[O-])[C@@H]3O)[C@@H](O)[C@H]2O)C=CC1
- H(+) [hydron]: CHEBI:15378; formula H, charge 1; SMILES [H+]
Reaction SMILES (left to right): *C1CCC2C3C(CCC12C)C1(C)CCCCC1C[C@H]3O.NC(=O)C1=CC=C[N+]([C@@H]2O[C@H](COP(=O)([O-])OP(=O)([O-])OC[C@H]3O[C@@H](N4C=NC5=C4N=CN=C5N)[C@H](OP(=O)([O-])[O-])[C@@H]3O)[C@@H](O)[C@H]2O)=C1>>*C1CCC2C3C(=O)CC4CCCCC4(C)C3CCC12C.NC(=O)C1=CN([C@@H]2O[C@H](COP(=O)([O-])OP(=O)([O-])OC[C@H]3O[C@@H](N4C=NC5=C4N=CN=C5N)[C@H](OP(=O)([O-])[O-])[C@@H]3O)[C@@H](O)[C@H]2O)C=CC1.[H+]
Status: approved, chemically balanced.

These participants make up RHEA:82271: 7alpha-hydroxy steroid + NADP(+) = a 7-oxosteroid + NADPH + H(+)
General form of 2 reaction(s):
- 7-oxocholesterol + NADPH + H(+) = 7alpha-hydroxycholesterol + NADP(+) (RHEA:68740)
- 3beta,7alpha-dihydroxyandrost-5-en-17-one + NADP(+) = 3beta-hydroxy-5-androstene-7,17-dione + NADPH + H(+) (RHEA:69440)
